Biosynthesis of venezuelin in Streptomyces venezuelae ATCC 10712

Organism: Streptomyces venezuelae ATCC 10712 (NCBI taxon 953739)
Biosynthetic class: ribosomal, RiPP (RiPP type Lanthipeptide; precursor peptide venA, core ATCECVGLLTLLNTVCIGISCA; thioether crosslink between residues 2 and 21; thioether crosslink between residues 3 and 7; thioether crosslink between residues 9 and 20; thioether crosslink between residues 13 and 18)
Locus: HQ328852.1. Evidence linking the locus to the compound: Enzymatic assays
Annotation: completeness complete, quality questionable.

Compounds
venezuelin

Genes, in cluster order
venL (AEA03262.1; 950 aa, + strand): bifunctional lantibiotic synthetase. predicted role: biosynthetic; domains Pkinase, LANC_like
venA (AEA03263.1; 51 aa, + strand): lantibiotic precursor
venT (AEA03264.1; 375 aa, + strand): ABC transporter ATP-binding subunit. predicted role: transport
venH (AEA03265.1; 303 aa, + strand): ABC transporter membrane permease subunit. predicted role: transport

References: PMID 20351769, PMID 21229987